# Torsades de Pointes
Organism: Homo sapiens
Source: DisGeNet, disease

Members (3):
- CYP3A4, KCNH2, SCN5A